MNXR147107: 3-beta-D-glucosyl-D-glucose:phosphate alpha-D-glucosyltransferase

Reaction: D-glucose + alpha-D-glucose 1-phosphate = beta-D-glucosyl-(1->3)-D-glucose + phosphate
Mass and charge balanced.
Compounds:
- D-glucose (MNXM1364061; chebi:4167), C6H12O6, charge 0, SMILES OC[C@H]1OC(O)[C@H](O)[C@@H](O)[C@@H]1O
- alpha-D-glucose 1-phosphate (MNXM1364214; chebi:58601), C6H11O9P, charge -2, SMILES O=P([O-])([O-])O[C@H]1O[C@H](CO)[C@@H](O)[C@H](O)[C@H]1O
- beta-D-glucosyl-(1->3)-D-glucose (MNXM732730; chebi:18411), C12H22O11, charge 0, SMILES OC[C@H]1O[C@@H](O[C@H]2[C@H](O)[C@@H](CO)OC(O)[C@@H]2O)[C@H](O)[C@@H](O)[C@@H]1O
- phosphate (MNXM9; chebi:43474), HO4P, charge -2, SMILES [H]OP(=O)([O-])[O-]
EC numbers: 2.4.1.31 (laminaribiose phosphorylase)

The same reaction in each source database:
- KEGG R00953 (3-beta-D-glucosyl-D-glucose:phosphate alpha-D-glucosyltransferase): Laminaribiose + Orthophosphate <=> D-Glucose + D-Glucose 1-phosphate
- MetaCyc LAMINARIBIOSE-PHOSPHORYLASE-RXN: laminaribiose + phosphate <=> D-glucopyranose + alpha-D-glucopyranose 1-phosphate
- Rhea 16617: beta-D-glucosyl-(1->3)-D-glucose + phosphate = alpha-D-glucose 1-phosphate + D-glucose
- ModelSEED rxn00699 (3-beta-D-glucosyl-D-glucose:phosphate alpha-D-glucosyltransferase; 3-beta-D-Glucosylglucose:orthophosphate alpha-D-glucosyltransferase; R00953): Phosphate + Laminariaceae = D-Glucose + Glucose-1-phosphate
